# Transferred to 3.3.2.2
EC 3.3.2.5
Class: Hydrolases > Acting on ether bonds > Ether hydrolases

## Comment
  Transferred entry: alkenylglycerophosphoethanolamine hydrolase. Now included in EC 3.3.2.2, lysoplasmalogenase.

## History
  EC 3.3.2.5 created 1984, deleted 2016
